EC 1.1.1.B66: acyclic imino acid reductase (BRENDA)
Synonyms: asymmetric reductase, BSp5, imino acid reductase

Guo, J.; Higgins, M.A.; Daniel-Ivad, P.; Ryan, K.S. An asymmetric reductase that intercepts acyclic imino acids produced in situ by a partner oxidase (2019), J. Am. Chem. Soc., 141, 12258-12267 .
Organisms: Bacillus sp. 5mfcol3.1
Protein: A0A1I4FUG4
Reaction and mechanism: an acyclic iminoacid + NADPH + H+ = an amino acid + NADP+ (no imine reducing activity on cyclic compounds)
Natural substrates and products: enzyme Bsp5 reduces acyclic imino acids produced in situ by a partner oxidase
Substrates and products: (4E)-5-carbamimidamido-2-iminopent-4-enoic acid + NADPH + H+ -> D-2-dehydroarginine + NADP+; 5-carbamimidamido-2-iminopentanoic acid + NADPH + H+ -> D-arginine + NADP+ (Bsp5 shows poor activity in the reverse reaction direction); the asymmetric reductase intercepts acyclic imino acids produced in situ by a partner oxidase (Ind4 from Paenibacillus sp.) in a coupled assay, overview. Nonenzymatic hydrolysis of acyclic imino acids gives compounds (4E)-5-carbamimidamido-2-oxopent-4-enoic acid and 5-carbamimidamido-2-oxopentanoic acid. Bsp5 fails to reduce 5-carbamimidamido-2-oxopentanoic acid, and incubation of Bsp5 with 2-methylpyrroline also results in no reaction. Bsp5 lacks imine reducing activity on cyclic substrates. LC-MS analysis of the molecules
Cofactors: NADP+; NADPH
Function: evolution (enzyme Bsp5 belongs to the D-2-hydroxyacid dehydrogenase family); structure-based mechanism of Bsp5's imine reductase activity; physiological function (Bsp5 is an imino acid reductase from the D-2-hydroxyacid dehydrogenase family that reduces acyclic imino acids produced in situ by a partner oxidase)
Variants: H130A (site-directed mutagenesis, the mutant shows highly reduced activity with substrate (4E)-5-carbamimidamido-2-iminopent-4-enoic acid, but unaltered activity with 5-carbamimidamido-2-iminopentanoic acid compared to wild-type); H130A/Y132F (site-directed mutagenesis, the mutant shows highly reduced activity with substrate (4E)-5-carbamimidamido-2-iminopent-4-enoic acid, but increased activity with 5-carbamimidamido-2-iminopentanoic acid compared to wild-type); the mutations do not impact dimerization; R229A (site-directed mutagenesis, the mutant shows reduced activity with substrates (4E)-5-carbamimidamido-2-iminopent-4-enoic acid and 5-carbamimidamido-2-iminopentanoic acid compared to wild-type); Y132F (site-directed mutagenesis, the mutant shows highly reduced activity with substrate (4E)-5-carbamimidamido-2-iminopent-4-enoic acid, but unaltered activity with 5-carbamimidamido-2-iminopentanoic acid compared to wild-type); Y97F (site-directed mutagenesis, the mutant shows activity similar to the wild-type enzyme)
Subunits: homodimer (2 * 35939, recombinant wild-type enzyme, sequence calculation and mass spectrometry); dimer three-dimensional structure modeling with dimeric interface, overview
Molecular weight: 70000 Da (about, recombinant His-tagged enzyme, gel filtration)
pH optimum: 7.5 (assay at)
Temperature optimum: 30 °C (assay at)
Crystal structure: purified enzyme Bsp5 in complex with D-arginine and coenzyme NADPH, hanging drop vapour diffusion, mixing of 800 nl of 10 mg/m protein in 20 mM HEPES, 50 mM NaCl, pH 7.5, 5 mM D-Arg, and 5 mM NADPH, with 800 nl of reservoir solution containing 20% w/v PEG 3350 and 0.2 M sodium tartrate dibasic, equilibration against 0.05 ml of reservoir solution, room temperature, 10 days, method optimization, X-ray diffraction structure determination and analysis at 1.6 A resolution, molecular replacement, modeling
Cloning: gene bsp5, DNA and amino acid sequence determination and analysis, sequence comparisons, recombinant overexpression of His6-tagged wild-type and mutant enzymes from pUC57-Bsp5 vector in Escherichia coli strain BL21(DE3), subcloning in Escherichia coli strain DH5alpha
Purification: recombinant His-tagged wild-type and mutant enzymes from Escherichia coli strain BL21(DE3) by nickel affinity chromatography, gel filtration, and ultrafiltration
Names used: asymmetric reductase; BSp5; imino acid reductase